Possible Homo sapiens genes, matched automatically to the figure's text: LRP1, WNT5A, ABCA1, NCEH1, ABCG1
Possible Mus musculus genes, matched automatically to the figure's text: Lrp1, Wnt5a, Abca1, Nceh1, Abcg1

Caption: A schematic diagram of LRP1/Wnt5a-dependent inhibition of intracellular cholesterol accumulation. TGFβ through the LRP1 extracellular domain positively regulates a canonical Wnt5a signaling pathway. Wnt5a stimulates ABCG1-mediated cholesterol export. Wnt5a also inhibits SREBP-2 processing and cholesterol biosynthesis. Furthermore, the tail of LRP1 independently of Wnt5a blocks cholesterol accumulation through the binding of Erk2 to the second NPXY motif and the concomitant stimulation of ABCA1 and NCEH1 expressions. The synergy of the mechanisms that signal through both the extracellular domain and the cytoplasmic tail of LRP1 limits cholesterol intracellular accumulation. Conversely, in the absence of LRP1, Wnt5a is down-regulated, and cells accumulate cholesterol.
Paper: Convergent Signaling Pathways Controlled by LRP1 (Receptor-related Protein 1) Cytoplasmic and Extracellular Domains Limit Cellular Cholesterol Accumulation. Zeina El Asmar, et al. J Biol Chem. 2016 Mar 4;291(10):5116-5127. PMC4777846, F7
Pathway figure: Schematic diagram of LRP1/Wnt5a-dependent inhibition of intracellular cholesterol accumulation
